Tis11p represses translation in response to iron deficiency
Organism: Saccharomyces cerevisiae S288C
Type: Gene Ontology causal activity model

Activities:
1. translation repressor activity, enabled by TIS11 [direct assay: PMID 29912874]
   occurs in: cytoplasm [PMID 21135132]
   part of: response to iron ion starvation (part of intracellular iron ion homeostasis) [PMID 29912874]

Gene products: TIS11